# NTRK3 (neurotrophic receptor tyrosine kinase 3)

Organism: Homo sapiens
Source: CollecTRI2
Regulator class: candidate transcription cofactor
Content: signed links from curated resources and from text mining of abstracts (ExTRI2); counts in brackets are statements of an increase or a decrease

Activated targets (33):
- BCL2 (BCL2 apoptosis regulator): ExTRI2; PMID 33675128, 23027130
- BDNF (brain derived neurotrophic factor): ExTRI2; PMID 10564362
- CDC42 (cell division cycle 42): ExTRI2 (2 up, 0 down); PMID 15758069
- DOK5 (docking protein 5): ExTRI2; PMID 16647839
- EGR1 (early growth response 1): ExTRI2; PMID 8621434
- EGR2 (early growth response 2): ExTRI2; PMID 36171207
- FN1 (fibronectin 1): ExTRI2; PMID 33627781
- FOS (Fos proto-oncogene, AP-1 transcription factor subunit): ExTRI2 (2 up, 0 down); PMID 7657612, 8621434
- GAP43 (growth associated protein 43): ExTRI2 (2 up, 0 down); PMID 23006476
- IL6 (interleukin 6): ExTRI2; PMID 27654855
- JAK2 (Janus kinase 2): ExTRI2; PMID 32632170, 27654855
- JUN (Jun proto-oncogene, AP-1 transcription factor subunit): ExTRI2 (2 up, 0 down); PMID 37848983
- MAPK1 (mitogen-activated protein kinase 1): ExTRI2; PMID 25538243
- MAPK7 (mitogen-activated protein kinase 7): ExTRI2; PMID 29883578
- MBP (myelin basic protein): ExTRI2; PMID 25779025
- MMP9 (matrix metallopeptidase 9): ExTRI2; PMID 17964519
- MTOR (mechanistic target of rapamycin kinase): ExTRI2; PMID 23832765
- MYC (MYC proto-oncogene, bHLH transcription factor): ExTRI2 (3 up, 0 down); PMID 7657612, 35842032
- NBN (nibrin): ExTRI2; PMID 17431132
- NGF (nerve growth factor): ExTRI2 (2 up, 0 down); PMID 22387236
- NGFR (nerve growth factor receptor): ExTRI2; PMID 33627781, 33675128
- NKX2-2 (NK2 homeobox 2): ExTRI2; PMID 36171207
- NPY (neuropeptide Y): ExTRI2; PMID 9677306, 9802421
- NR4A1 (nuclear receptor subfamily 4 group A member 1): ExTRI2; PMID 8621434
- NTF3 (neurotrophin 3): ExTRI2 (2 up, 0 down); PMID 27891557, 23006476, 33763978, 31602824
- NTRK1 (neurotrophic receptor tyrosine kinase 1): ExTRI2; PMID 33675128, 35536742, 32034283
- PLK1 (polo like kinase 1): ExTRI2 (2 up, 0 down); PMID 23832765
- RASGRF1 (Ras protein specific guanine nucleotide releasing factor 1): ExTRI2; PMID 15758069
- SMN1 (survival of motor neuron 1, telomeric): ExTRI2; PMID 32957984
- SRC (SRC proto-oncogene, non-receptor tyrosine kinase): ExTRI2; PMID 17991742
- TLX3 (T cell leukemia homeobox 3): ExTRI2; PMID 23591430
- TWIST2 (twist family bHLH transcription factor 2): ExTRI2 (2 up, 0 down); PMID 27654855
- UCP1 (uncoupling protein 1): ExTRI2; PMID 33815288

Repressed targets (13):
- BMP2 (bone morphogenetic protein 2): ExTRI2; PMID 17942918
- TGFB1 (transforming growth factor beta 1): ExTRI2; PMID 23332094
- SMAD3 (SMAD family member 3): ExTRI2; PMID 30304551
- BBC3 (BCL2 binding component 3): ExTRI2; PMID 33627781
- GFAP (glial fibrillary acidic protein): ExTRI2; PMID 23006476
- TWIST1 (twist family bHLH transcription factor 1): ExTRI2 (5 up, 2 down); PMID 23832765, 27654855, 20802235
- KDR (kinase insert domain receptor): ExTRI2; PMID 15650051
- NTRK2 (neurotrophic receptor tyrosine kinase 2): ExTRI2; PMID 17584746
- TGFBR2 (transforming growth factor beta receptor 2): ExTRI2 (0 up, 3 down); PMID 36171207, 30304551, 16258068
- TGFBR1 (transforming growth factor beta receptor 1): ExTRI2; PMID 30304551
- PARK7 (Parkinsonism associated deglycase): ExTRI2 (0 up, 3 down); PMID 36202793, 36418287
- STAT3 (signal transducer and activator of transcription 3): ExTRI2; PMID 27654855
- SMAD7 (SMAD family member 7): ExTRI2; PMID 30304551

Targets with no sign in the literature, given a positive sign by the database's default rules (9):
- AKT2 (AKT serine/threonine kinase 2): ExTRI2; PMID 33675128
- APC2 (APC regulator of Wnt signaling pathway 2): ExTRI2; PMID 28100780
- ETV6 (ETS variant transcription factor 6): ExTRI2; PMID 10895816
- EWSR1 (EWS RNA binding protein 1): ExTRI2; PMID 36171207
- FLI1 (Fli-1 proto-oncogene, ETS transcription factor): ExTRI2; PMID 36171207
- HPSE (heparanase): ExTRI2; PMID 16077909
- SH2B1 (SH2B adaptor protein 1): ExTRI2; PMID 9856458
- SST (somatostatin): ExTRI2; PMID 9927323
- VEGFA (vascular endothelial growth factor A): ExTRI2; PMID 22886570
